# NRCAM
Organism: Homo sapiens
Protein name: Neuronal cell adhesion molecule

Receptors in cell-cell communication lists:
CNTN2 (Contactin-2): listed by ConnectomeDB2025; most lists have ligand and receptor the other way round; inferred from the human pair; PMID 1720120
LCTL (Lactase-like protein): listed by Cellinker (via LIANA)
NFASC (Neurofascin): listed by ConnectomeDB2025; most lists have ligand and receptor the other way round; inferred from the human pair; PMID 11728309